USP1 (ubiquitin specific peptidase 1)
Homo sapiens, PhosphoSitePlus regulatory sites

Protein type: DEUBIQUITINASE; EC 3.4.19.12; Protease; Ubiquitin conjugating system; Ubiquitin-specific protease
UniProt: O94782

Modified sites with a known effect (2):
- K130 acetylation: LKDEANQkDKGNCKE | domain UCH | function: protein stabilization | note: GCN5 induces acetylation of USP1 to strengthen PARP1 stability, promotes CCA progression | PMID 37821462
- S313 phosphorylation: ATSDTLEsPPKIIPK | domain UCH | function: enzymatic activity, induced | protein binding: WDR48 (induced) | PMID 23116119
